Pathway figure: Hippo signaling network in mammals
Paper: Newcomers to the WW Domain–Mediated Network of the Hippo Tumor Suppressor Pathway. Marius Sudol. Genes Cancer. 2010 Nov;1(11):1115-1118. PMC3092277, F1
Automatic matches of the figure's words to Homo sapiens gene names (unchecked): AMOT, NF2, MST1, SAV1, RASSF6, LATS1, LATS2

Caption: The Hippo signaling network in mammals. In the signaling diagram, the proteins that contain WW domains or PPxY ligand motif are in orange. “L” denotes an unknown ligand, and “R” denotes its cognate but still unknown receptor. L and R are engaged by cell-to-cell contacts and activate the pathway. JUB, also known as AJUBA, transduces signals from sites of cell adhesion. JUB has an inhibitory function on SAV1 (SALVADOR 1) adapter protein and LATS kinases. RASSF is a family of Ras association domain–containing proteins that stimulate or inhibit MST kinases. MOB1 is the Mps One Binder kinase activator-like 1B protein, whose binding to LATS activates its kinase activity. TFs = transcription factors, examples of which are as follows: TEAD = TEA domain proteins that have a conserved DNA binding domain and can function as repressors or activators of gene transcription; PPARγ = peroxisome proliferator-activated receptor γ; PAX3 = paired box 3 protein; p73 = a member of the p53 family of proteins implicated in apoptotic signaling; RUNX = runt-related transcription factor; TTF-1 = transcription termination factor-1; CTGF = connective tissue growth factor, one of the genes induced by YAP/TEAD nuclear signaling. Other abbreviations are described in the text.
